STRASSER_ELF3_16_DN
Arabidopsis thaliana, PlantGSEA

Down-regulated in elf3_16 (Table S2 PubmedID:19187043)

Plants regulate their time to flowering by gathering information from the environment. Photoperiod and temperature are among the most important environmental variables. Sub-optimal, but not near-freezing, temperatures regulate flowering through the thermosensory pathway, which overlaps with the autonomous pathway. Here we show that ambient temperature regulates flowering by two genetically distinguishable pathways, one requiring TFL1 and another requiring ELF3. The delay in flowering time observed at lower temperatures was partially suppressed in single elf3 and tfl1 mutants, whereas double elf3 tfl1 mutants were insensitive to temperature. tfl1 mutations abolished the temperature response in cryptochrome mutants that are deficient in photoperiod perception, but not in phyB mutants, which have a constitutive photoperiodic response. In contrast to tfl1, elf3 mutations were able to suppress the temperature response in phyB mutants, but not in cryptochrome mutants. Gene expression profiles revealed that the tfl1 and elf3 effects are due to the activation of different sets of genes, and identified CCA1 and SOC1/AGL20 as being important cross-talk points. Finally, genome-wide gene expression analysis strongly suggests a general and complementary role for ELF3 and TFL1 in temperature signalling

Authors: Liming Lai and Xijin Ge
Collection: Literature

Genes (114):
- ASG4 (Homeodomain-like superfamily protein)
- ASG5 (Protein kinase superfamily protein)
- AT1G01240 (uncharacterized protein)
- AT1G01990 (uncharacterized protein)
- AT1G03457 (RNA-binding (RRM/RBD/RNP motifs) family protein)
- AT1G10660 (uncharacterized protein)
- AT1G10740 (alpha/beta-Hydrolases superfamily protein)
- AT1G18460 (alpha/beta-Hydrolases superfamily protein)
- AT1G19680 (RING/U-box superfamily protein)
- AT1G33050 (uncharacterized protein)
- AT1G34320 (Ikzf5 (DUF668))
- AT1G54860 (Glycoprotein membrane precursor GPI-anchored)
- AT1G54870 (NAD(P)-binding Rossmann-fold superfamily protein)
- AT1G68110 (ENTH/ANTH/VHS superfamily protein)
- AT1G69160 (suppressor)
- AT1G72820 (Mitochondrial substrate carrier family protein)
- AT1G75180 (Erythronate-4-phosphate dehydrogenase family protein)
- AT1G78460 (SOUL heme-binding family protein)
- AT2G01440 (DEAD/DEAH box RNA helicase family protein)
- AT2G05160 (CCCH-type zinc fingerfamily protein with RNA-binding domain-containing protein)
- AT2G05540 (Glycine-rich protein family)
- AT2G14910 (MAR-binding filament-like protein)
- AT2G33830 (Dormancy/auxin associated family protein)
- AT2G41550 (Rho termination factor)
- AT2G41870 (Remorin family protein)
- AT3G06070 (uncharacterized protein)
- AT3G14595 (Ribosomal protein L18ae family)
- AT3G17520 (Late embryogenesis abundant protein (LEA) family protein)
- AT3G23080 (Polyketide cyclase/dehydrase and lipid transport superfamily protein)
- AT3G26100 (Regulator of chromosome condensation (RCC1) family protein)
- AT3G43220 (Phosphoinositide phosphatase family protein)
- AT3G45260 (C2H2-like zinc finger protein)
- AT3G49810 (ARM repeat superfamily protein)
- AT3G54500 (agglutinin-like protein)
- AT3G60300 (RWD domain-containing protein)
- AT4G13030 (P-loop containing nucleoside triphosphate hydrolases superfamily protein)
- AT4G14720 (TIFY domain/Divergent CCT motif family protein)
- AT4G15430 (ERD (early-responsive to dehydration stress) family protein)
- AT4G23050 (PAS domain-containing protein tyrosine kinase family protein)
- AT4G25170 (Uncharacterized conserved protein (UCP012943))
- AT4G30600 (signal recognition particle receptor alpha subunit family protein)
- AT4G36600 (Late embryogenesis abundant (LEA) protein)
- AT4G37250 (Leucine-rich repeat protein kinase family protein)
- AT4G37550 (Acetamidase/Formamidase family protein)
- AT5G11700 (ephrin type-B receptor)
- AT5G23240 (DNAJ heat shock N-terminal domain-containing protein)
- AT5G26270 (uncharacterized protein)
- AT5G44520 (NagB/RpiA/CoA transferase-like superfamily protein)
- AT5G45310 (coiled-coil protein)
- AT5G47310 (PPPDE putative thiol peptidase family protein)
- AT5G52070 (Agenet domain-containing protein)
- AT5G55600 (Agenet and bromo-adjacent homology (BAH) domain-containing protein)
- AT5G59080 (uncharacterized protein)
- AT5G59130 (Subtilase family protein)
- AT5G61590 (Integrase-type DNA-binding superfamily protein)
- ATCTH (Zinc finger C-x8-C-x5-C-x3-H type family protein)
- ATH13 (ABC2 homolog 13)
- AtLEA4-1 (Late embryogenesis abundant protein, group 1 protein)
- BETA-OHASE 2 (beta-carotene hydroxylase 2)
- BT2 (BTB and TAZ domain protein 2)
- BZIP9 (basic leucine zipper 9)
- CCA1 (circadian clock associated 1)
- CIPK20 (CBL-interacting protein kinase 20)
- CLA1 (Deoxyxylulose-5-phosphate synthase)
- COL2 (CONSTANS-like 2)
- CP5 (Polyketide cyclase/dehydrase and lipid transport superfamily protein)
- CPD (Cytochrome P450 superfamily protein)
- CRK22 (cysteine-rich RLK (RECEPTOR-like protein kinase) 22)
- CRY1 (cryptochrome 1)
- CYP71B2 (cytochrome P450, family 71, subfamily B, polypeptide 2)
- DI19 (drought-induced 19)
- DRB3 (dsRNA-binding protein 3)
- EML1 (Emsy N Terminus (ENT)/ plant Tudor-like domains-containing protein)
- ENP (Phototropic-responsive NPH3 family protein)
- ETP1 (EIN2 targeting protein1)
- FLC (K-box region and MADS-box transcription factor family protein)
- GA3 (GA requiring 3)
- GBSS1 (UDP-Glycosyltransferase superfamily protein)
- GTL1 (GT-2-like 1)
- HIS1-3 (histone H1-3)
- HKL1 (hexokinase-like 1)
- INT1 (inositol transporter 1)
- LEA18 (Late embryogenesis abundant protein, group 1 protein)
- LHCB2.3 (photosystem II light harvesting complex protein 2.3)
- LHY (Homeodomain-like superfamily protein)
- LNG2 (longifolia2)
- LON2 (lon protease 2)
- MYB3 (myb domain protein 3)
- MYB59 (myb domain protein 59)
- MYBL2 (MYB-like 2)
- NUDT8 (nudix hydrolase homolog 8)
- OZF2 (Zinc finger C-x8-C-x5-C-x3-H type family protein)
- P1R1 (transcription factor)
- PERK14 (Protein kinase superfamily protein)
- PYL7 (PYR1-like 7)
- RAV2 (uncharacterized protein)
- RGLG4 (Ca(2)-dependent phospholipid-binding protein (Copine) family)
- RVE1 (Homeodomain-like superfamily protein)
- RVE8 (Homeodomain-like superfamily protein)
- SAC9 (sacI homology domain-containing protein / WW domain-containing protein)
- SEN1 (Rhodanese/Cell cycle control phosphatase superfamily protein)
- SFP2 (Major facilitator superfamily protein)
- SIGA (sigma factor A)
- SNL4 (SIN3-like 4)
- SR34 (RNA-binding (RRM/RBD/RNP motifs) family protein)
- STY17 (ACT-like protein tyrosine kinase family protein)
- SYP23 (syntaxin of plants 23)
- TBL10 (trichome birefringence-like protein (DUF828))
- TLP2 (tubby like protein 2)
- TLP6 (tubby like protein 6)
- TOPP1 (type one protein phosphatase 1)
- TPL (Transducin family protein / WD-40 repeat family protein)
- UBC28 (ubiquitin-conjugating enzyme 28)
- UGT88A1 (UDP-glucosyl transferase 88A1)
